ARCN1: innate immunity interactions
Curated in InnateDB. Organism: Homo sapiens.

ARCN1 interacts with Stat3 (physical association). pull down, epithelial cell, embryonic kidney cell line, PMID 24013128
RNF2 interacts with ARCN1 (physical association). coimmunoprecipitation, epithelial cell, prostate gland, PMID 24457600; affinity chromatography technology, PMID 24457600